Loratadine
Cavia porcellus, Comparative Toxicogenomics Database, MeSH D017336

Interactions in context:
- Loratadine binds to and results in decreased activity of HRH1 protein (PMID 7612054)
- Loratadine inhibits the reaction [mizolastine binds to HRH1 protein] (PMID 7612054)
